Organism: Gallus gallus

Steps in order:

(1) Association of LBP with bacterial LPS
Lipopolysaccharide binding protein + LPS -> LBP : LPS complex
Compartment: extracellular region
The role of chicken lipopolysaccharide-binding protein (LBP) remains unclear. Inspection of the chicken genome showed no ortholog of human LBP (Keestra et al 2008), and LPS induced the functional activation of heterophils without the presence of LBP. Nevertheless, in the reaction shown here we annotated hypothetical chicken LPB using the data and suggestions reported by Kogut et al. (2005), that LBP and CD14/TLR4 induction is directly involved in LPS-mediated functional activation of chicken heterophils.
Where:
  LPS = lipopolysaccharide
  LBP : LPS complex = complex of Lipopolysaccharide binding protein, LPS
PMID: 18768894, 2477488, 16335810
Followed by: step 2

(2) LPS binding to CD14 co-receptor
CD14 co-receptor [plasma membrane] + LBP : LPS complex [extracellular region] -> Lipopolysaccharide binding protein [extracellular region] + CD14 :LPS complex [plasma membrane]
Chicken CD14 was reported to be involved in chicken TLR4 activation (Kogut et al 2005). It was cloned from chicken bone marrow cell RNA and is expressed in most lymphoid and non-lymphoid tissues (Wu Z et al 2009). Its cDNA encodes an open reading frame of 465 amino acids, which shares 31-34% identity to mouse, bovine and human CD14 amino acid sequences.
Where:
  CD14 :LPS complex = complex of LPS, CD14 co-receptor
PMID: 18761368, 16335810
Followed by: step 3

(3) LPS binding to Toll like receptor 4 results in dimerization of the TLR4 associated with LY96
2 TLR4:LY96 + CD14 :LPS complex -> TLR4:LY96:LPS + CD14 co-receptor
Compartment: plasma membrane
In mammals, LPS stimulation results in the formation of TLR4:LY96 complex (Park et al. 2009). Chicken TLR4:LY96 complex was also shown to mediate responsiveness to LPS (Keestra et al 2008). However, the authors suggested that differences in amino acid composition may results in the species-specific interaction between chTLR4 and chLY96.
Where:
  TLR4:LY96 = complex of LY96(17-155), TLR4(1-843)
  TLR4:LY96:LPS = complex of 2 TLR4:LY96, 2 LPS
PMID: 15373971, 18768894, 19627256, 19252480
Leads on, in another pathway, to: Activated TLR homo- or heterodimer recruits adaptors TIRAP(or MAL) and MyD88

Participating genes (sub-pathways included) (48): CHUK, Cd14, DUSP14, DUSP16, DUSP3, DUSP4, DUSP5, DUSP8, ENSGALP00000020155, JUN, LY96, MAP2K2, MAP2K4, MAP3K7, MAP3K7IP3, MAPK10, MAPK12, MAPK13, MAPK14, MAPK3, MAPK8, MAPK9, MAPKAPK2, MAPKAPK3, MKP1, MKP3, MYD88, NFKB1, NFKBIA, RCJMB04_15c17, RCJMB04_17b10, RCJMB04_18i8, RCJMB04_25f21, RCJMB04_29d24, RCJMB04_29g15, RCJMB04_8f10, RELA, RPS27A, TIRAP, TLR1, TLR15, TLR1Lb, TLR2-1, TLR4, TLR5, TRAF6, UBA52, UBB
Salmonella enterica subsp. enterica serovar Typhimurium str. LT2 genes: fliC, fljB

Name of the pathway: TLR4 cascade
Reactome R-GGA-433794; GO: toll-like receptor 4 signaling pathway (GO:0034142)

Part of: Toll-like receptors (TLR) cascades
Contains the pathways:
- MyD88:TIRAP-dependent cascade initiated on plasma membrane

Toll-like Receptor 4 is an evolutionarily conserved microbe associated molecular pattern receptor well known for its sensitivity to bacterial lipopolysaccharides (LPS). LPS is a major cell wall component in all Gram-negative bacteria and a potent activator of the innate immune response in mammals.
Chicken TLR4 encodes a 843-amino-acid protein that shows 46% identity to human TLR4. Like its human homologue chicken TLR4 contains a leucine-rich repeat extracellular domain, a short transmembrane domain typical of type I transmembrane proteins, and a Toll-interleukin-1R signaling domain.(Lebeque et al. 2003). Chicken TLR4 was shown to sense LPS of diverse Gram-negative bacteria (Kogut et al. 2005, Leveque et al. 2003). The major difference between mammalian and chicken TLR signaling is the lack of MyD88-independent IFN-beta production in chicken after TLR4 activation (Keestra et al. 2008, Zoete et al. 2009). Unlike its human counterpart activated chicken TLR4 exclusively induces the MyD88/TIRAP-dependent, but not the TRAM/TRIF mediated signaling pathway. At present, inspection of the chicken genome indicated no orthologs for intracellular human adaptor TRAM (Keestra et al. 2008), which acts as a bridge to recruit TRIF to activated TLR4.
PMID: 20053507, 12595422, 19539094, 18768894, 19252480, 16335810